Enterobactin biosynthesis in Citrobacter koseri (strain ATCC BAA-895 / CDC 4225-83 / SGSC4696)

Class: Siderophore biosynthesis

Member: Proofreading thioesterase EntH, gene entH (CKO_02564), UniProt A8AJL0, EC 3.1.2.-
  Location: Cytoplasm
  Function: Required for optimal enterobactin synthesis. Acts as a proofreading enzyme that prevents EntB misacylation by hydrolyzing the thioester bound existing between EntB and wrongly charged molecules.
  Evidence for the pathway: by sequence model
